Menaquinone biosynthesis in Bradyrhizobium sp. (strain BTAi1 / ATCC BAA-1182)

Class: Quinol/quinone metabolism

Sub-pathway: menaquinol from 1,4-dihydroxy-2-naphthoate
Step 2 of 2: Ubiquinone/menaquinone biosynthesis C-methyltransferase UbiE, gene ubiE (BBta_0081), UniProt A5E888, EC 2.1.1.163, 2.1.1.201
  a 2-demethylmenaquinol + S-adenosyl-L-methionine = a menaquinol + S-adenosyl-L-homocysteine + H(+) [RHEA:42640]
  a 2-methoxy-6-(all-trans-polyprenyl)benzene-1,4-diol + S-adenosyl-L-methionine = a 5-methoxy-2-methyl-3-(all-trans-polyprenyl)benzene-1,4-diol + S-adenosyl-L-homocysteine + H(+) [RHEA:28286]
  Function: Methyltransferase required for the conversion of demethylmenaquinol (DMKH2) to menaquinol (MKH2) and the conversion of 2-polyprenyl-6-methoxy-1,4-benzoquinol (DDMQH2) to 2-polyprenyl-3-methyl-6-methoxy-1,4-benzoquinol (DMQH2).
  Evidence for the pathway: by sequence model
